Trans-cinnamate biosynthesis in Solanum lycopersicum (Tomato) (Lycopersicon esculentum)

Class: Phenylpropanoid metabolism

Sub-pathway: trans-cinnamate from L-phenylalanine
Step 1 of 1: Phenylalanine ammonia-lyase, gene PAL, UniProt P35511, EC 4.3.1.24
  L-phenylalanine = (E)-cinnamate + NH4(+) [RHEA:21384]
  Location: Cytoplasm
  Evidence for the pathway: curator inference
Step 1 of 1: Phenylalanine ammonia-lyase, gene PAL5, UniProt P26600, EC 4.3.1.24
  L-phenylalanine = (E)-cinnamate + NH4(+) [RHEA:21384]
  Location: Cytoplasm
  Function: This is a key enzyme of plant metabolism catalyzing the first reaction in the biosynthesis from L-phenylalanine of a wide variety of natural products based on the phenylpropane skeleton.
  Evidence for the pathway: curator inference
